Organism: Acinetobacter baumannii (strain AB307-0294)

Member: Phosphatidylglycerol--prolipoprotein diacylglyceryl transferase, gene lgt (ABBFA_003073), UniProt B7H0P1, EC 2.5.1.145
  L-cysteinyl-[prolipoprotein] + a 1,2-diacyl-sn-glycero-3-phospho-(1'-sn-glycerol) = an S-1,2-diacyl-sn-glyceryl-L-cysteinyl-[prolipoprotein] + sn-glycerol 1-phosphate + H(+) [RHEA:56712]
  Location: Cell inner membrane; Multi-pass membrane protein
  Function: Catalyzes the transfer of the diacylglyceryl group from phosphatidylglycerol to the sulfhydryl group of the N-terminal cysteine of a prolipoprotein, the first step in the formation of mature lipoproteins.
  Evidence for the pathway: by sequence model

Pathway: lipoprotein biosynthesis (diacylglyceryl transfer) (protein modification) in Acinetobacter baumannii (strain AB307-0294).
